MNXR175807: RXN-10690.c

Reaction: UDP (MNXM1102128) + Tuberonic acid glucoside (MNXM741628) = UDP-alpha-D-glucose (MNXM1364019) + tuberonate (MNXM736696)
Mass and charge balanced.
Compounds:
- UDP (MNXM1102128; chebi:58223), C9H11N2O12P2, charge -3, SMILES O=C1C=CN([C@@H]2O[C@H](COP(=O)([O-])OP(=O)([O-])[O-])[C@@H](O)[C@H]2O)C(=O)N1
- Tuberonic acid glucoside (MNXM741628; keggC:C08558), C18H28O9, charge 0, SMILES O=C(O)C[C@H]1CCC(=O)[C@@H]1C/C=C\CCO[C@@H]1O[C@H](CO)[C@@H](O)[C@H](O)[C@H]1O
- UDP-alpha-D-glucose (MNXM1364019; chebi:58885), C15H22N2O17P2, charge -2, SMILES O=C1C=CN([C@@H]2O[C@H](COP(=O)([O-])OP(=O)([O-])O[C@H]3O[C@H](CO)[C@@H](O)[C@H](O)[C@H]3O)[C@@H](O)[C@H]2O)C(=O)N1
- tuberonate (MNXM736696; chebi:136182), C12H17O4, charge -1, SMILES O=C([O-])C[C@H]1CCC(=O)[C@H]1C/C=C\CCO
EC numbers: 2.4.1.-

The same reaction in each source database:
- ModelSEED rxn21045 (RXN-10690.c): 12-Hydroxyjasmonates + UDP-GLUCOSE = UDP + Tuberonic acid glucoside
